Ketoglutaric Acids
Macaca fascicularis, Comparative Toxicogenomics Database, MeSH D007656

Effects on cell and tissue processes:
- [Moxifloxacin inhibits the reaction [[Sodium Lactate co-treated with Pyruvates] results in increased gluconeogenesis]] which results in decreased abundance of Ketoglutaric Acids, in Hepatocytes, Cells, Cultured (PMID 32004540)
